Terpenoid backbone biosynthesis (PW002485)

Organism: Saccharomyces cerevisiae S288C
Source: YMDB

Reactions of these enzymes among the pathway's metabolites:
1. Acetyl-CoA <=> Coenzyme A + acetoacetyl-CoA; enzyme: Acetyl-CoA acetyltransferase (ERG10)
2. Acetoacetyl-CoA => 3-Hydroxy-3-methylglutaryl-CoA; enzyme: Hydroxymethylglutaryl-CoA synthase (ERG13)
3. 3-Hydroxy-3-methylglutaryl-CoA + NADPH => (R)-Mevalonic acid + NADP + Coenzyme A; enzyme: 3-hydroxy-3-methylglutaryl-coenzyme A reductase 1 (HMG1), 3-hydroxy-3-methylglutaryl-coenzyme A reductase 2 (HMG2)
4. NADP + (R)-Mevalonic acid + Coenzyme A <=> 3-Hydroxy-3-methylglutaryl-CoA + hydron + NADPH; enzyme: 3-hydroxy-3-methylglutaryl-coenzyme A reductase 1 (HMG1), 3-hydroxy-3-methylglutaryl-coenzyme A reductase 2 (HMG2)
5. 3-Hydroxy-3-methylglutaryl-CoA + hydron + Coenzyme A <=> Acetyl-CoA + water + acetoacetyl-CoA; enzyme: Hydroxymethylglutaryl-CoA synthase (ERG13)
6. Acetyl-CoA + acetoacetyl-CoA + water => 3-Hydroxy-3-methylglutaryl-CoA + Coenzyme A; enzyme: Hydroxymethylglutaryl-CoA synthase (ERG13)
7. (R)-Mevalonic acid + Adenosine triphosphate => Mevalonic acid-5P + ADP; enzyme: Mevalonate kinase (ERG12)
8. Adenosine triphosphate + Mevalonic acid-5P => ADP + 5-Diphosphomevalonic acid; enzyme: Phosphomevalonate kinase (ERG8)
9. Adenosine triphosphate + 5-Diphosphomevalonic acid => ADP + phosphate + Isopentenyl pyrophosphate + Carbon dioxide; enzyme: Diphosphomevalonate decarboxylase (MVD1)
10. Isopentenyl pyrophosphate <=> Dimethylallylpyrophosphate; enzyme: Isopentenyl-diphosphate Delta-isomerase (IDI1)
11. Dimethylallylpyrophosphate + Isopentenyl pyrophosphate => Geranyl-PP + Pyrophosphate; enzyme: Farnesyl pyrophosphate synthase (ERG20)
12. Isopentenyl pyrophosphate + Geranyl-PP => Pyrophosphate + 2-trans,6-trans-farnesyl diphosphate; enzyme: Farnesyl pyrophosphate synthase (ERG20)
13. 2-trans,6-trans-farnesyl diphosphate + Isopentenyl pyrophosphate => Pyrophosphate + 2-trans,6-trans,10-trans-geranylgeranyl diphosphate; enzyme: Geranylgeranyl pyrophosphate synthase (BTS1)
14. Geranyl-PP + Isopentenyl pyrophosphate => Farnesyl pyrophosphate + Pyrophosphate; enzyme: Farnesyl pyrophosphate synthase (ERG20)
15. Farnesyl pyrophosphate + Isopentenyl pyrophosphate => hexaprenyl diphosphate + Pyrophosphate; enzyme: Hexaprenyl pyrophosphate synthase, mitochondrial (COQ1)
16. hexaprenyl diphosphate + Isopentenyl pyrophosphate + hydron <=> Pyrophosphate + heptaprenyl diphosphate; enzyme: Putative dehydrodolichyl diphosphate synthase (SRT1), Dehydrodolichyl diphosphate synthase (RER2)
17. heptaprenyl diphosphate + Isopentenyl pyrophosphate <=> Pyrophosphate + octaprenyl diphosphate; enzyme: Putative dehydrodolichyl diphosphate synthase (SRT1), Dehydrodolichyl diphosphate synthase (RER2)
18. Farnesyl pyrophosphate + Isopentenyl pyrophosphate => di-trans, poly-cis-polyprenyl diphosphate (C80) + Pyrophosphate; enzyme: Putative dehydrodolichyl diphosphate synthase (SRT1), Dehydrodolichyl diphosphate synthase (RER2)
19. Farnesyl pyrophosphate + Isopentenyl pyrophosphate <=> Pyrophosphate + geranylgeranyl diphosphate; enzyme: Putative dehydrodolichyl diphosphate synthase (SRT1), Dehydrodolichyl diphosphate synthase (RER2)

Proteins:
Acetyl-CoA acetyltransferase (ERG10, YPL028W, P41338); 3-hydroxy-3-methylglutaryl-coenzyme A reductase 1 (HMG1, YML075C, P12683); 3-hydroxy-3-methylglutaryl-coenzyme A reductase 2 (HMG2, YLR450W, P12684); Hydroxymethylglutaryl-CoA synthase (ERG13, YML126C, P54839); Mevalonate kinase (ERG12, YMR208W, P07277); Farnesyl pyrophosphate synthase (ERG20, YJL167W, P08524); Geranylgeranyl pyrophosphate synthase (BTS1, YPL069C, Q12051); Isopentenyl-diphosphate Delta-isomerase (IDI1, YPL117C, P15496); Phosphomevalonate kinase (ERG8, YMR220W, P24521); Diphosphomevalonate decarboxylase (MVD1, YNR043W, P32377); Probable undecaprenyl pyrophosphate synthase (NUS1, YDL193W, Q12063); Hexaprenyl pyrophosphate synthase, mitochondrial (COQ1, YBR003W, P18900); Putative dehydrodolichyl diphosphate synthase (SRT1, YMR101C, Q03175); Dehydrodolichyl diphosphate synthase (RER2, YBR002C, P35196)

Metabolites:
Coenzyme A; Dimethylallylpyrophosphate; Adenosine triphosphate; D-Glyceraldehyde 3-phosphate; Pyruvic acid; Mevalonic acid-5P; Isopentenyl pyrophosphate; Pyrophosphate; di-trans,poly-cis-undecaprenyl diphosphate; Farnesyl pyrophosphate; Geranyl-PP; Acetyl-CoA; 2-trans,6-trans-farnesyl diphosphate; 2-trans,6-trans,10-trans-geranylgeranyl diphosphate; 5-Diphosphomevalonic acid; NADPH; NADP; acetoacetyl-CoA; nonaprenyl diphosphate; geranylgeranyl diphosphate; hexaprenyl diphosphate; heptaprenyl diphosphate; octaprenyl diphosphate; geranyl diphosphate; (R)-Mevalonic acid; 3-Hydroxy-3-methylglutaryl-CoA; all-trans-nonaprenyl diphosphate; all-trans-Hexaprenyl diphosphate[({[(2E,6E,10E,14E,18E)-3,7,11,15,19,23-hexamethyltetracosa-2,6,10,14,18,22-hexaen-1-yl]oxy}(hydroxy)phosphoryl)oxy]phosphonic acidC30H52O7P2; (S)-3-hydroxy-3-methylglutaryl-CoA; water; phosphate; Carbon dioxide; ADP; Dolichyl diphosphate; (R)-Mevalonate; pyruvate; Magnesium; di-trans, poly-cis-polyprenyl diphosphate (C80)